Riboflavin biosynthesis in Prochlorococcus marinus (strain SARG / CCMP1375 / SS120)

Class: Cofactor biosynthesis

Sub-pathway: riboflavin from 2-hydroxy-3-oxobutyl phosphate and 5-amino-6-(D-ribitylamino)uracil
Step 1 of 2: 6,7-dimethyl-8-ribityllumazine synthase, gene ribH (Pro_1803), UniProt Q7V9M7, EC 2.5.1.78
  (2S)-2-hydroxy-3-oxobutyl phosphate + 5-amino-6-(D-ribitylamino)uracil = 6,7-dimethyl-8-(1-D-ribityl)lumazine + phosphate + 2 H2O + H(+) [RHEA:26152]
  Function: Catalyzes the formation of 6,7-dimethyl-8-ribityllumazine by condensation of 5-amino-6-(D-ribitylamino)uracil with 3,4-dihydroxy-2-butanone 4-phosphate. This is the penultimate step in the biosynthesis of riboflavin.
  Evidence for the pathway: by sequence model
